Pathway figure: Temozolomide resistance in glioblastoma - a comprehensive review
Paper: Mechanisms of temozolomide resistance in glioblastoma - a comprehensive review. Neha Singh, et al. Cancer Drug Resist. 2021;4(1):17-43. PMC8319838, F5
Possible Homo sapiens genes, matched automatically to the figure's text: STAT3, MTOR, ATM, ULK1, XBP1

Caption: Mechanisms of resistance through TMZ-induced autophagy. Pathway #1: Endoplasmic reticulum (ER) stress triggers the unfolded protein response; downstream factors including IRE1 activate XBP1 and molecules downstream of JNK. Pathway #2: Accumulation of reactive oxygen species (ROS) results in activation of the MAP/ERK pathway. Pathway #3: Activation of ATM/AMPK pathway. Pathway #4: Activation of P13K/AKT pathway. Pathway #5. Activation of JAK2/STAT3 pathway. Modified from Hombach-Klonisch et al.[]. TMZ: temozolomide
